3-Dehydroteasterone (cpd14528) in ModelSEED biochemistry

formula C28H46O4, charge 0, mass 446.0; SMILES CC(C)[C@H](C)[C@@H](O)[C@H](O)[C@@H](C)[C@H]1CC[C@H]2[C@@H]3CC(=O)[C@H]4CC(=O)CC[C@]4(C)[C@H]3CC[C@]12C; InChIKey SVBMASFUJDIDJC-XFJIFGBKSA-N

Synonyms: (22R,23R)-22,23-dihydroxy-5alpha-campestane-3,6-dione; (22R,23R,24S)-22,23-dihydroxy-5alpha-ergostane-3,6-dione; 3,6-dioxo-Campestan-22R,23R-diol; dehydroteasterone

KEGG C15792; MetaCyc CPD-718; ChEBI 20000

Formed in:
- Teasterone => 2 H+ + 3-Dehydroteasterone (rxn07277, EC 1.14.-.-)
- O2 + 3-Dehydro-6-deoxoteasterone => H2O + 3-Dehydroteasterone (rxn07289, EC 1.14.-.-)
- Typhasterol => 2 H+ + 3-Dehydroteasterone (rxn07301)
- NADPH + O2 + 3-Dehydro-6-deoxoteasterone => H2O + NADP + H+ + 3-Dehydroteasterone (rxn21917)
- 3-Dehydroteasterone [inside] <=> 3-Dehydroteasterone [outside] (rxn32059)
- 2 O2 + 2 Reduced flavoprotein + 3-Dehydro-6-deoxoteasterone <=> 3 H2O + 2 Oxidized flavoprotein + 3-Dehydroteasterone (rxn39811)
- O2 + Reduced flavin + 3-dehydro-6-hydroxyteasterone <=> 2 H2O + H+ + Flavin + 3-Dehydroteasterone (rxn40551)
- Typhasterol + Acceptor <=> 3-Dehydroteasterone + Donor-H2 (rxn43139)
- Teasterone + Acceptor <=> 3-Dehydroteasterone + Donor-H2 (rxn45726)
- O2 + 3-dehydro-6-hydroxyteasterone + reduced [NADPH--hemoprotein reductase] <=> 2 H2O + H+ + 3-Dehydroteasterone + oxidized [NADPH--hemoprotein reductase] (rxn56821)
- 2 O2 + 3-Dehydro-6-deoxoteasterone + 2 reduced [NADPH--hemoprotein reductase] <=> 3 H2O + 2 H+ + 3-Dehydroteasterone + 2 oxidized [NADPH--hemoprotein reductase] (rxn56840)
- 2 O2 + 3-Dehydro-6-deoxoteasterone + 2 Reduced flavin <=> 3 H2O + 2 H+ + 2 Flavin + 3-Dehydroteasterone (rxn58397)
- O2 + Teasterone + Reduced flavin <=> 2 H2O + H+ + Flavin + 3-Dehydroteasterone (rxn58919)